MNXR111402: glucuronate-2-sulfatase

Reaction: sulfate + G13040 = G13039 + H2O
Not balanced or not checked.
Compounds:
- sulfate (MNXM58; chebi:16189), O4S, charge -2, SMILES O=S(=O)([O-])[O-]
- G13040 (MNXM9339; keggG:G13040)
- G13039 (MNXM9329; keggG:G13039)
- H2O (WATER; mnx:WATER), H2O, charge 0, SMILES [H]O[H]
EC numbers: 3.1.6.18 (glucuronate-2-sulfatase)

The same reaction in each source database:
- KEGG R07817: G13039 + H2O <=> G13040 + Sulfate
